Relations of Homo sapiens ACAP2 in Comparative Toxicogenomics Database, through Pathway Commons
Gene-to-gene relations here were derived automatically, often by joining two papers through a shared chemical. They need not mean that one gene acts on the other.

ACAP2 has its state changed by AQP7 [PMID 11972053, 32406909]; AQP9 [PMID 11972053, 19341753, 32406909]; AS3MT [PMID 28537708, 32406909]; CTSL [PMID 23968587, 32406909]; GSTO1 [PMID 16930657, 32406909]; PNP [PMID 12928150, 19248796, 32406909]; SLCO1B1 [PMID 16479312, 32406909].
ACAP2 is affected by (-)-epigallocatechin 3-gallate [PMID 22079256]; 2,2',4,4'-Tetrabromodiphenyl ether [PMID 31675489]; 2,4-dibromophenyl 2,4,6-tribromophenyl ether [PMID 31675489]; 3,3',5,5'-tetrabromobisphenol A [PMID 31675489]; Lactic Acid [PMID 30851411]; Resveratrol [PMID 23557933]; all-trans-retinoic acid [PMID 33167477]; arsenite(3-) [PMID 32406909]; benzo[a]pyrene [PMID 20064835, 27901495]; benzo[a]pyrene diol epoxide I [PMID 19150397]; bisphenol A [PMID 29275510, 31675489]; clorgyline [PMID 19691856]; copper(II) sulfate [PMID 19549813]; coumarin [PMID 35688186]; cyclosporin A [PMID 20106945, 25562108]; diethylstilbestrol [PMID 36621641]; ethyl methanesulfonate [PMID 23649840]; formaldehyde [PMID 23649840]; geldanamycin [PMID 26705709]; ivermectin [PMID 32959892]; methyl methanesulfonate [PMID 23649840]; paracetamol [PMID 22230336]; polychlorobiphenyl [PMID 21334430]; potassium chromate [PMID 22079256]; potassium dichromate [PMID 23718831].
ACAP2 is affected by sodium arsenite [PMID 28595984, 34032870]; tamoxifen [PMID 15604281]; urethane [PMID 28818685]; valproic acid [PMID 28001369, 29154799].
ACAP2 is in a complex with G3BP1.